8-oxo-(d)GTP detoxification I

Organism: Arabidopsis thaliana
Source: AraCyc PMN 17

Identifier: PWY-6502
Pathway class: 8-oxo-GTP and 8-oxo-dGTP Detoxification; Metabolic Clusters
References: PMID 15878881, 15611104, 17804481, 7819228, 1332067, 9311918, 15475388, 16863995

Summary:
Supporting evidence for this pathway in Arabidopsis thaliana col: This pathway is on the list of Accept-If-Predicted Pathways (AIPP) generated for the COMET project, which includes pathways that are present widely throughout the plant kingdom. The AIPP list contains pathways that are automatically accepted if they are predicted for any plant species database. However, AIPP pathways are not automatically imported into databases if they are not predicted by the Pathologic program. Summary from MetaCyc: General background Maintenance of genomic and transcriptomic integrity is a vital goal of all organisms. Cells are often subjected to reactive oxygen species (ROS), such as hydroxyl radical, that arise due to oxidative stress, ionizing radiation, and certain aspects of normal cellular metabolism. These ROS can modify nucletide bases and cause problems during DNA replication and RNA transcription. This damage can occur on free nucleotides or in the context of DNA or RNA macromolecules. Organisms have evolved several strategies for combating the damage that can be caused by oxidative stress, including this pathway that is involved in eliminating a source of potentially mutagenic nucleotides before they can be used for DNA replication or mRNA transcription. Oxidation of the free nucleotides GTP and dGTP can occur spontaneously in cells when a hydroxyl radical attacks the C8 position of the purine base guanine [PMID 16863995]. If 8-oxo-dGTP is incorporated into DNA it can pair with a C or an A and lead to G:C ->T:A or A:T -> C:G transversions, respectively, although the A:T to C:G transversion seems to be more common in vivo ([PMID 1309939]). Similarly, an 8-oxo-GTP can be incorrectly incorporated opposite an adenosine residue during RNA transcription [PMID 17804481]. To prevent these errors, Nudix hydrolase-type enzymes act to remove one or two phophate groups from the oxidized nucelotides, rendering them incompetent for incorporation into DNA or RNA. It is important to note that there is evidence from humans that 8-oxo-dGMP cannot be re-phosphorylated by EC 2.7.4.8 [PMID 7819228]. Oxidized (d)GTP is a major source of genetic lesions. Both bacteria and eukaryotes show marked increases in DNA and RNA errors when this pathway is blocked. The errors caused by the failure of this pathway may be linked to cancer and other DNA-damage related diseases [PMID 1309939, 17804481]. About this pathway The ROS-induced oxidation shown in this pathway occurs spontaneously. The subsequent detoxification of the damaged free nucleotides is carried out by members of the Nudix family of hydrolases. MutT from Escherichia coli was the first characterized protein shown to have this protective pyrophosphatase activity [PMID 9311918]. Homologs of this protein have been functionally characterized in species as distantly related as humans [PMID 1332067], the yeast S. cerevisiae [PMID 15475388], and Arabidopsis plants [PMID 15878881, 17804481], suggesting that this is a widely conserved pathway. In humans, 8-oxo-dGMP is dephosphorylated further into 8-oxo-deoxyguanosine, which can exit through the cell membrane and end up in the urine. It's urine concentration is used as a diagnostic indicator of oxidative stress [PMID 7819228]. It is unclear what downstream steps are used to remove or recycle 8-oxo-GMP or 8-oxo-dGMP in other organisms.

Steps:
1. GTP + 2 hydroxyl radical => 8-oxo-GTP + H2O (RXN-11409; spontaneous)
2. 8-oxo-GTP + H2O => H+ + 8-oxo-GMP + pyrophosphate (EC 3.6.1.55; RXN-11397)
   enzyme: 8-oxo-7,8-dihydro-guanosine-triphosphate pyrophosphohydrolase, encoded by AT1G68760; evidence: PMID 17804481, 12399474. Note: NUDX1 is a member of the nudix (NUcleotide DIphosphates linked to some moiety X) family of hydrolases. Although it was originally thought to act as an NADH pyrophosphatase based on assays performed in the presence of 5 mM Mn2+, subsequent analyses executed in the presence of Mg2+ indicate that in vivo this enzyme is may be bi-functional and active against 8-oxo-(d)GTP and dihydroneopterin triphosphate [PMID 15878881, 17804481, 15611104]. 8-oxo-(d)GTP can be formed spontaneously in the cell by reactive oxygen species. It can then be mis-incorporated into DNA or RNA and cause errors in DNA replication and transcription. Organisms, from bacteria to humans, therefore have enzymes like NUDX1 that can cleave the diphosphate group from these oxidized nucleotides and prevent them from being added to nascent DNA and RNA strands [PMID 17804481]. NUDX1 also has similarity to a bacterial enzyme involved in folate synthase that acts on DHNTP. NUDX1 can catalyze the formation of DHNP from this compound, but kinetic analyses of the enzyme demonstrate that it prefers 8-oxo-(d)GTP and other nucleoside triphosphates to NUDX1 may form a dimer under native conditions [PMID 12399474]. It has a kcat / Km of 1.0 x 10^4 s^-1 M^-1 [PMID 12399474].
3. dGTP + 2 hydroxyl radical => 8-oxo-dGTP + H2O (RXN-11410; spontaneous)
4. 8-oxo-dGTP + H2O => H+ + 8-oxo-dGMP + pyrophosphate (EC 3.6.1.55; RXN-11396)
   enzyme: 8-oxo-7,8-dihydro-deoxyguanosine-triphosphate pyrophosphohydrolase, encoded by AT1G68760; evidence: PMID 17804481, 12399474. Note: NUDX1 is a member of the nudix (NUcleotide DIphosphates linked to some moiety X) family of hydrolases. Although it was originally thought to act as an NADH pyrophosphatase based on assays performed in the presence of 5 mM Mn2+, subsequent analyses executed in the presence of Mg2+ indicate that in vivo this enzyme is may be bi-functional and active against 8-oxo-(d)GTP and dihydroneopterin triphosphate [PMID 15878881, 17804481, 15611104]. 8-oxo-(d)GTP can be formed spontaneously in the cell by reactive oxygen species. It can then be mis-incorporated into DNA or RNA and cause errors in DNA replication and transcription. Organisms, from bacteria to humans, therefore have enzymes like NUDX1 that can cleave the diphosphate group from these oxidized nucleotides and prevent them from being added to nascent DNA and RNA strands [PMID 17804481]. NUDX1 also has similarity to a bacterial enzyme involved in folate synthase that acts on DHNTP. NUDX1 can catalyze the formation of DHNP from this compound, but kinetic analyses of the enzyme demonstrate that it prefers 8-oxo-(d)GTP and other nucleoside triphosphates to NUDX1 may form a dimer under native conditions [PMID 12399474]. It has a kcat / Km of 1.0 x 10^4 s^-1 M^-1 [PMID 12399474].

Genes (1): NUDX1
